Cell wall/ other

Organism: Bacillus subtilis 168
Source: SubtiWiki functional category

Genes and their functions:
- clpC (BSU_00860): protein degradation, positive regulator of autolysin (lytC and lytD) synthesis
   product: AAA unfoldase, ATPase subunit of the clpC-clpP protease
   reaction: ATPase/chaperone
   modification: phosphorylated on Arg-5 and Arg-254 [PMID 22517742]; phosphorylated on Arg-70 [PMID 31221751]
   localization: cytoplasmic polar clusters, excluded from the nucleoid, induced clustering upon heatshock, colocalization with clpP [PMID 18786145]; forms foci coincident with nucleoid edges, usually near cell poles [PMID 18689473]
- cpgA (BSU_15780): ribosome assembly, coordination of peptidoglycan deposition in the cell wall, metabolite proofreading
   product: GTPase
   reaction: dephosphorylation of 4-phosphoerythronate thus preventing inhibition of gndA [PMID 30948730]
   modification: in vitro phosphorylated on Thr-166 by prkC, dephosphorylated by prpC [PMID 22544754, 19246764]
- cwlJ (BSU_02600): spore germination
   product: spore coat protein, cell wall hydrolase
   effectors: activity depends on swsB [PMID 31871031]
   localization: outer edge of the spore cortex [PMID 12177332]; inner spore coat, localization depends on safA, cotE, and gerQ [PMID 31871031, 22171814]
- cwlQ (BSU_11570): cell wall turnover
   product: lytic transglycosylase
   reaction: bifunctional cell wall hydrolase with muramidase and soluble-lytic transglycosylase activities [PMID 20609359]
   localization: secreted by the flagellar type III secretion system involving fliF [PMID 33649146]
- lytH (BSU_32340): endospore cortex maturation
   product: peptidoglycan hydrolase
   reaction: cleaves the peptide bond between L-Ala (position 1 in the peptioglycan peptide) and D-Glu (position 2) [PMID 18266855]
- mltG (BSU_27370): determination of peptidoglycan chain length
   product: lytic tranglycosylases
   reaction: endolytic transglycosylase [PMID 26507882]; competes with the transpeptidase activity of class A PBPs [PMID 34036206]; produces glycan strands with a length of 7 disaccharide units from cleavage in the nascent strands [PMID 34036206]; cleaves the nascent strands to produce short glycan strands that are used in the cell for a yet unknown process [PMID 34036206]
- pdaA (BSU_07980): spore cortex peptidoglycan synthesis
   product: N-acetylmuramic acid deacetylase
   reaction: deacetylation of N-acetylmuramic acid and cyclization of the product to form muramic-δ-lactam [PMID 37021938]; de-N-acetylation of N-acetylglucosamine and N-acetyl-muramic acid for spore cortex peptidoglycan [PMID 15687192]
- pdaC (BSU_12100): cell wall modification
   product: polysaccharide deacetylase C
   reaction: deacetylates N-acetylmuramic acid (MurNAc) but not GlcNAc from peptidoglycan [PMID 22277649]
   localization: cell membrane (single pass) [PMID 31690626]
- reoM (BSU_27400): control of peptidoglycan biosynthesis
   product: regulator of murAA degradation
- reoY (BSU_22580): control of peptidoglycan biosynthesis
   product: regulator of murAA degradation
- spoIID (BSU_36750): dissolution of the septal cell wall
   product: lytic transglycosylase
   reaction: degrades the glycan strands of the peptidoglycan into disaccharide units [PMID 20159959], enhances spoIIP activity [PMID 20159959]; required for proper localization of spoIIQ (together with spoIIP) [PMID 23834622]
   localization: cell membrane [PMID 20159959]; the complex of spoIID, spoIIM, and spoIIP localizes at the leading edge of the mother cell engulfing membrane and is essential and rate limiting for membrane migration [PMID 20382772, 12502745]; localization of the spoIID-spoIIM-spoIIP complex to the septal membrane depends on spoIIB [PMID 36066101]
- spoIIM (BSU_23530): dissolution of the septal cell wall
   product: sporulation protein
   localization: cytoplasm (according to Swiss-Prot); the complex of spoIID, spoIIM, and spoIIP localizes at the leading edge of the mother cell engulfing membrane and is essential and rate limiting for membrane migration [PMID 20382772, 12502745]; localization of the spoIID-spoIIM-spoIIP complex to the septal membrane depends on spoIIB [PMID 36066101]
- spoIIP (BSU_25530)
   product: cell wall hydrolase
   reaction: removes the stem peptides from the cell wall and cleaves the cross-links between them [PMID 20159959]; required for proper localization of spoIIQ (together with spoIID) [PMID 23834622]
   effectors: activity is stimulated by interaction with spoIID [PMID 20159959]
   localization: cell membrane [PMID 20159959]; the complex of spoIID, spoIIM, and spoIIP localizes at the leading edge of the mother cell engulfing membrane and is essential and rate limiting for membrane migration [PMID 20382772, 12502745]; localization of SpoIIP to the leading edge depends on peptidoglycan synthesis at the leading edge of the engulfing membrane [PMID 27852437]; localization of the spoIID-spoIIM-spoIIP complex to the septal membrane depends on spoIIB [PMID 36066101]
- walH (BSU_40390): control of cell wall metabolism
   product: negative effector of walK
   localization: cell membrane (according to UniProt), spotty close to the membrane [PMID 21219466]
- walI (BSU_40380): control of cell wall metabolism
   product: negative effector of walK
   localization: cell membrane (according to UniProt), spotty close to the membrane [PMID 21219466]
- walK (BSU_40400): control of cell wall metabolism
   product: two-component sensor kinase
   EC: 2.7.13.3
   reaction: autophosphorylation, phosphorylation of walR; ATP + protein L-histidine => ADP + protein N-phospho-L-histidine (according to UniProt)
   effectors: activity is modulated in response to changes in D,L-endopeptidase activity (via the extracellular PAS domain) [PMID 31808740]
   modification: autophosphorylation on a His residue
   localization: cell membrane [PMID 21219466]; part of the division septum in growing cells, interacts with the divisome [PMID 18573169]
   essential: yes
- walR (BSU_40410): control of cell wall metabolism
   product: two-component response regulator (OmpR family)
   effectors: phosphorylation likely affects DNA-binding activity
   modification: phosphorylated by walK on Asp-53; phosphorylated by prkC on Thr-101, this stimulates walR activity [PMID 26102633]
   localization: cytoplasm (according to Swiss-Prot)
   essential: yes
- wapA (BSU_39230): intercellular competition
   product: cell wall-associated protein precursor
   reaction: the C-terminal toxic domain has RNase activity (cleaves tRNAs) [PMID 23572593]
   effectors: wapI inhibits the toxic activity of wapA [PMID 23572593]
   localization: extracellular (signal peptide), cell wall binding domain as retention signal, major constituent of the secretome [PMID 18957862]
- wprA (BSU_10770): protein quality control
   product: secreted quality control protease
   reaction: important for tatAY-tatCY-dependent export of ykuE and efeB [PMID 23180473]; involved in degradation of prsA, htrA, and htrB [PMID 24362423]
   localization: extracellular (signal peptide) [PMID 18957862]; membrane [PMID 18763711]; cell wall [PMID 23180473]
- yaaH (BSU_00160): survival of ethanol stress, protection of the spore
   product: N-acetylglucosaminidase
   localization: inner spore coat, localization depends on safA [PMID 19933362, 22171814]
- ydjM (BSU_06250): may be involved in cell wall metabolism (walR regulon)
   localization: extracellular (signal peptide) [PMID 20709850]
- yhbB (BSU_08920): unknown
   product: amidase
- ykfB (BSU_12980): cell wall metabolism
   product: L-Ala-D/L-Glu epimerase
   reaction: L-alanyl-L-glutamate => L-alanyl-D-glutamate (according to UniProt)
- ykfC (BSU_12990): cell wall metabolism
   product: D-glutamyl-L-amino acid peptidase
   reaction: cleaves L-Ala-γ-D-Glu dipeptides from cell wall peptides [PMID 20944232]; The enzyme releases L-Ala-gamma-D-Glu dipeptides from cell wall peptides via cleavage of an L-Ala-gamma-D-Glu-|-L-Lys bond (according to UniProt)
- ykvQ (BSU_13790): unknown
- yqgT (BSU_24830): cell wall metabolism
   product: peptidoglycan hydrolase
   reaction: cleaves the peptide bond between D-Glu (position 2 in the peptioglycan peptide) and m-diamino pimelic acid (position 3) [PMID 18266855]; has both endopeptidase and carboxypeptidase activities [PMID 18266855]
   cofactors: Zn
   localization: extracellular space (according to UniProt)
- yrvJ (BSU_27580): cell wall metabolism
   product: peptidoglycan hydrolase
   EC: 3.5.1.28
   reaction: Hydrolyzes the link between N-acetylmuramoyl residues and L-amino acid residues in certain cell-wall glycopeptides (according to UniProt)
- yvbX (BSU_34020): unknown

Parent categories: Cellular processes > Cell envelope and cell division
